Calcium/calmodulin-dependent protein kinase type 1D (gene CAMK1D, UniProt Q8IU85, HMDBP01221, locus 10p13); also called CKLiK, CaM kinase I delta, CaM kinase ID, CaM-KI delta, CaMKI delta, CaMKI-like protein kinase

Organism: Homo sapiens
EC: 2.7.11.17
Location: Cytoplasm (Probable); Nucleus (Probable)
General function: Involved in protein kinase activity
Specific function: Calcium/calmodulin-dependent protein kinase belonging to a proposed calcium-triggered signaling cascade. May regulate calcium-mediated granulocyte function. May play a role in apoptosis of erythroleukemia cells. Activates MAP kinase MAPK3. In vitro, phosphorylates transcription factor CREM isoform Beta and probably CREB1
Domains: Pkinase (PF00069)

Associated metabolites:
Calcium

Gene Ontology:
Function: protein kinase activity; protein serine/threonine kinase activity; transferase activity, transferring phosphorus-containing groups; adenyl nucleotide binding; adenyl ribonucleotide binding; atp binding; purine nucleoside binding; nucleoside binding; kinase activity; catalytic activity; transferase activity; binding
Process: protein amino acid phosphorylation; metabolic process; phosphate metabolic process; cellular metabolic process; phosphorylation; phosphorus metabolic process

References:
PMID 15489334, PMID 18669648, PMID 15164054, PMID 17344846, PMID 12935886, PMID 11050006